Pathway figure: Signaling mechanisms mediating the actions of neurotrophins
Paper: Neurotrophin Signaling in Medulloblastoma. Amanda Thomaz, et al. Cancers (Basel). 2020 Sep;12(9):2542. PMC7564905, F1
Text mining of the figure suggests these Homo sapiens genes: GRB2, GAB1, BAX, MTOR, MDM2, BAD, GSK3B, FOXO1, STAT1, STAT3, MYC

Caption: Signaling mechanisms mediating the actions of neurotrophins. Neurotrophin/Trk signaling involves neurotrophin binding to Trks, leading to receptor dimerization, autophosphorylation of tyrosine residues, and the recruitment of cytosolic adaptor proteins such as Src homology collagen protein (Shc). Shc recruits the adaptor growth factor receptor-bound protein 2 (GRB2) which is linked to the Ras exchange factor son of sevenless (SOS) leading to the activation of a RAS- MAPK pathway (RAS-RAF-MEK-ERK). Activated extracellular-regulated kinase (ERK) translocates to the nucleus and transactivates transcription factors such as STAT1/3, Elk1, and Myc, modulating gene expression to induce proliferation, differentiation or development. Shc can also recruit GRB2-associated-binding protein 1 (Gab1), driving activation of the PI3K-PDK1-Akt cascade. Phosphorylated Akt can regulate cell survival, growth, and angiogenesis via activation or inactivation of downstream targets. Akt can play an anti-apoptotic role through inactivation of Forkhead box protein O1 (FOXO1) transcription factor, Bcl-2-associated death promoter (BAD) and glycogen synthesis kinase (GSK-3β). Akt activates several proteins important for cell survival such as mammalian target of rapamycin (mTOR), murine double minute 2 (MDM2) and NF-k β. Phosphorylation of PLCγ by Trk receptors enables catalysis of phosphatidylinositol 4,5-biphosphate (PIP 2) cleavage to diacylglycerol (DAG) and inositol triphosphate (IP 3), which releases calcium from intracellular stores, activating calmodulin (CaM) and Ca2+ /CaM-dependent protein kinases (CaMKs). Together, these signaling molecules stimulate multiple intracellular enzymes that regulate the activity of transcription factors, such as cAMP response element-binding protein (CREB) and ion channels involved in the control of synaptic plasticity. Trk transactivation may be mediated by G protein-couple receptors (GPCRs). GPCR-activated members of c-Src family induce a neurotrophin-independent transactivation of a Trk via trans-phosphorylation of cytosolic tyrosines, which provide docking sites for triggering intracellular signaling cascades like PI3K-PDK1-Akt and MAPK. Binding of neurotrophins to p75NTR can activate either the NF-kB signaling pathway producing prosurvival signals, or c-Jun N-terminal kinase (JNK) signaling to induce cell death. P75NTR can activate the kinase NIK, which in turn stimulates IKK complexes that phosphorylate IKB, leading to its ubiquitination and proteasomal processing and subsequent releasing of NF-kB. This creates transcriptionally competent NF-κB complexes that translocate to the nucleus and induce the expression of survival genes. Neurotrophin binding to p75NTR can also induce activation of apoptosis signal-regulating kinase 1 (ASK1), which, in turn, activates JNK. JNK itself, or via c-JUN phosphorylation, stimulates p53-mediated apoptosis by regulating its targets such as Bcl-2-associated X protein (BAX). Pro-neurotrophins can also bind to p75NTR to initiate cell apoptosis via the JNK signaling pathway [,,,].
